Glutathione and Glutaredoxin in Redox Regulation and Cell Signaling of the Lens
Glutathione and Glutaredoxin in Redox Regulation and Cell Signaling of the Lens. Marjorie F. Lou. Antioxidants (Basel). 2022 Oct;11(10):1973. PMC9598519, F12

The proposed molecular mechanism of NOX regulation in PDGF-induced mitogenic signaling. Dashed line: proposed pathway; solid line: known pathway. Reprinted with permission from Wang and Lou, IOVS (2009); Copyright ARVO 2009 [].
